Gene cluster studied by experiment.
Organism: Escherichia coli
Genome: KJ778804, 107-12715
Loci: AIG62795.1-AIG62806.1
Evidence: sequence homology analysis, sugar utilization assay, NMR
PMID: 27645300

Genes in order:

rmlB, 108-1193 (+)
rmlD, 1193-2092 (+)
rmlA, 2150-3028 (+)
rmlC, 3033-3578 (+)
rmlC, 3596-4951 (+)
wzx, 4956-6470 (+)
wzx, 6467-7600 (+)
wfgH, 7605-8489 (+)
wzy, 8518-9633 (+): CAZyme, GT2 + GT2_Glycos_transf_2
wzy, 9653-10561 (+)
epsD, 10564-11712 (+): transporter, TC 9.B.97.1.10
epsD, 11732-12715 (+)

The entry described above is O-antigen biosynthesis locus of Escherichia coli (PUL0433).